Organism: Pseudomonas mendocina ymp
Source: RegPrecise 3
Regulator type: Transcription factor
Regulation mode: activator
Size: 2 genes in 1 operons
Method: comparative genomics reconstruction; positions are relative to the first gene's start codon

Regulated operons:
Operon grtP-garK
  Site: GGTTGTGCATGTGCACAGCC at -156 (score 5.7)
  grtP (Pmen_1438): D-glycerate transporter, GntP family
  garK (Pmen_1439): Glycerate kinase (EC 2.7.1.31)

Regulon: SdaR regulon
Biological process: Glycerate utilization
Effector: D-glycerate
Regulator family: SdaR
Regulator locus tag: Pmen_1437
Regulog: SdaR - Pseudomonadaceae
